Organism: Homo sapiens
Source: miRTarBase
Content: experimentally tested microRNA to target interactions; genes are those of the organism named

Weak evidence from CLASH, PMID 23622248 (1):
- PLA2G4F (phospholipase A2 group IVF)

Weak evidence from HITS-CLIP, PMID 19536157 (29):
AMOTL2, ATP2B1, ATP9A, BTBD9, CAMK2G, CAMK4, DLEU1, DNMT3A, DPYSL5, GATAD2B, GRAMD1B, HIPK3, LINC02898, LRRC15, MYLK3, NEK8, NLN, PCYT1A, PIAS2, PIGR, PRKAB1, PXMP4, RAB21, RAPGEF6, SRCIN1,
TEAD1, TRUB2, TSPAN11, ZCCHC24

Weak evidence from HITS-CLIP, PMID 23313552 (5):
- KCNK6 (potassium two pore domain channel subfamily K member 6)
- PERP (p53 apoptosis effector related to PMP22)
- PTCHD3 (patched domain containing 3 (gene/pseudogene))
- USP15 (ubiquitin specific peptidase 15)
- ZNF878 (zinc finger protein 878)

Weak evidence from HITS-CLIP, PMID 23824327 (72):
ABHD2, AIFM2, ALDOC, AMER3, ANKFY1, AP3M1, ARSL, ATAD3C, BCL11B, BLTP3B, CALCOCO2, CBY3, CCDC69, CDK2, CFHR5, CYCS, DARS2, DIAPH1, DNAAF3, DNAJB13, ELK1, EPHB2, ETV3, EXOG, FAM13B,
FAXC, FOXK1, GATD3, GDPD1, GRIN2B, GRK4, IER5, KIN, KLHL21, LINC02902, LTBP2, MACC1, MEAK7, MYO1F, NFYA, NR2F2, PAK3, PDLIM3, PLEKHA2, PLEKHM3, PSMC1, PWWP2A, RABIF, RBM23, REL,
REPS1, RPL14, S1PR1, SLC25A44, SLC38A5, SPAG16, SRRM4, SYAP1, SYNJ2BP, TMEM50A, TMEM92, TRAPPC10, TRIM35, TRIM72, TUBGCP5, ULK2, WNT7B, ZKSCAN1, ZNF500, ZNF582, ZNF682, ZNF844

Weak evidence from HITS-CLIP, PMID 24906430 (2):
BTN3A2, PTCHD1

Weak evidence from PAR-CLIP, PMID 20371350 (6):
RUNDC3B, ZBTB18, MBD6, ZNF468, PTP4A1, TRAF3IP2

Weak evidence from PAR-CLIP, PMID 21572407 (7):
ASB16, BBS5, FRAT2, KRABD4, PDZD8, PURB, TENT2

Weak evidence from PAR-CLIP, PMID 22012620 (16):
ACKR5, ANKRD65, AP4S1, C18orf32, C3orf36, CASTOR3P, CNGB1, FAM241A, GPR26, NRL, PHF12, PLXDC1, RAB32, SIGLEC14, SKIDA1, SOD2

Weak evidence from PAR-CLIP, PMID 22291592 (2):
XPR1, PPTC7

Weak evidence from PAR-CLIP, PMID 23446348 (8):
ACSL6, TEP1, PLPBP, LMLN, SMUG1, EREG, PPM1A, TUBB4A

Weak evidence from PAR-CLIP, PMID 23592263 (2):
GAN, MRPS27

Weak evidence from PAR-CLIP, PMID 23708386 (1):
- C2CD4B (C2 calcium dependent domain containing 4B)

Weak evidence from PAR-CLIP, PMID 24398324 (1):
TXNIP

Weak evidence from PAR-CLIP, PMID 26701625 (3):
EI24, PHLDA1, DDOST

Weak evidence from PAR-CLIP, PMID 27292025 (2):
- THAP6 (THAP domain containing 6)
- TCAIM (T cell activation inhibitor, mitochondrial)

microRNA: hsa-miR-2116-3p
